ROP_32700 regulon
Rhodococcus opacus B4, RegPrecise 3

Regulator family: GntR/Others
Regulator locus tag: ROP_32700
Regulog: ROP_32700 - Nocardiaceae
Regulator type: Transcription factor
Size: 6 genes in 2 operons
Method: comparative genomics reconstruction; positions are relative to the first gene's start codon

Regulated operons:
Operon ROP_32700
  Sites: AATCGTTCAACGATC at -111 (score 5.5); GATCGTTTAACATGG at -79 (score 3.6)
  ROP_32700: Transcriptional regulator, GntR family
Operon COG2814-COG4336-COG1540-alhA-alhB
  Sites: CCATGTTAAACGATC at -90 (score 3.6); GATCGTTGAACGATT at -58 (score 5.5)
  COG2814 (ROP_32690): Major facilitator superfamily transporter
  COG4336 (ROP_32680): hypothetical protein possibly connected to lactam utilization and allophanate hydrolase
  COG1540 (ROP_32670): Uncharacterized proteins, homologs of lactam utilization protein B
  alhA (ROP_32660): Putative allophanate hydrolase 2, subunit 1 (EC 3.5.1.54)
  alhB (ROP_32650): Putative allophanate hydrolase 2, subunit 2 (EC 3.5.1.54)
